Pathway figure: Apoptosis Signalling network
Paper: Survival signalling and apoptosis resistance in glioblastomas: opportunities for targeted therapeutics. Camilla Krakstad, et al. Mol Cancer. 2010;9:135-135. PMC2893101, F3
Candidate Homo sapiens genes, from OCR of the figure and alias matching: BID, XIAP, BCL2, BAX, FADD, TRADD
Candidate Mus musculus genes, from OCR of the figure and alias matching: Fasl, Rip, Bid, Xiap, Bcl2, Bax, Fadd, Tradd

Caption: Apoptosis Signalling network. The extrinsic apoptosis pathway is activated upon ligand binding to death receptors (TNFR1, Fas/CD95, DR4/5). This results in activation of a caspase cascade and eventually cleavage of both cytoplasmic and nuclear substrates. TNFR1 may promote survival signalling through activation of NFκB. The intrinsic pathway involves release of apoptotic proteins from the mitochondria, formation of the apoptosome and subsequently caspase activation. Members of the BCL-2 protein family are involved in regulation of the intrinsic apoptotic pathway. The extrinsic and the intrinsic pathways converge in a caspase cascade that results in cellular shrinkage, DNA fragmentation and eventually apoptosis. These pathways are highly deregulated in GBMs. Tumour necrosis factor receptor (TNFR), Tumour necrosis related apoptosis-inducing ligand (TRAIL), TNFR type 1-associated death domain protein (TRADD), Death receptor (DR), Fas-associated protein with death domain (FADD), TNFR associated factor (TRAF), Receptor interacting protein (RIP), FLICE-like inhibitory protein (FLIP), X-linked inhibitor of apoptosis protein (XIAP), Nuclear factor kappa-light-chain-enhancer of activated B cells (NFκB), Inhibitor of κB (IκB), IκB kinases (IKKs), cytochrome c (Cyt c), Apoptotic protease activating factor 1 (Apaf-1).
